Ndst4 (MGI:MGI:1932545)
Organism: Mus musculus
Type: Gene Ontology causal activity model

Annotated activities:
- Ndst4 has deacetylase activity [PMID 11087757]
- Ndst4 has sulfotransferase activity [PMID 11087757]